MNXR114332: DNA-directed DNA polymerase

Reaction: 5-Hydroxymethylcytosine in DNA (MNXM726897) = 2'-deoxy-5-hydroxymethyl-CTP (MNXM92861)
Not balanced or not checked.
Compounds:
- 5-Hydroxymethylcytosine in DNA (MNXM726897; keggC:C21031), C20H32N3O18P3*2, charge 0, SMILES [*][C@H]1C[C@H](OP(=O)(O)OC[C@H]2O[C@@H](N3C=C(CO)C(N)=NC3=O)C[C@@H]2OP(=O)(O)OC[C@H]2O[C@@H]([*])C[C@@H]2O)[C@@H](COP(=O)(O)O)O1
- 2'-deoxy-5-hydroxymethyl-CTP (MNXM92861; chebi:836), C10H18N3O14P3, charge 0, SMILES NC1=NC(=O)N([C@H]2C[C@H](O)[C@@H](COP(=O)(O)OP(=O)(O)OP(=O)(O)O)O2)C=C1CO
EC numbers: 2.7.7.7 (DNA-directed DNA polymerase)

The same reaction in each source database:
- KEGG R11029: 2'-Deoxy-5-hydroxymethylcytidine-5'-triphosphate <=> 5-Hydroxymethylcytosine in DNA
